Alternative fates of ATP1A3 mutations
Factors in the disease severity of ATP1A3 mutations: impairment, misfolding, and allele competition. Elena Arystarkhova, et al. Neurobiol Dis. ;132:104577-104577. PMC7397496, F6

There are four ways that Na,K-ATPase mutations can navigate the biosynthetic pathway: (a) unimpaired folding and biosynthesis; (b) irremediable misfolding followed by proteasomal degradation (ERAD); (c) successful chaperone-assisted folding, which delays biosynthesis; and (d) failed chaperone-assisted folding. The chaperones illustrated (BiP/GRP-78, calnexin, and HSP70) are just representative of different chaperone classes. The factor that makes the consequences of Na,K-ATPase mutations difficult to predict is the competition that must occur between mutant and normal ATP1A3 alleles for β subunit. In (a), well-folded mutant and normal α subunits should compete equally well for β and achieve a 50:50 ratio in patient neurons. In (b), misfolded α3 incapable of binding to β will be degraded by ERAD. In this case only WT α3 subunits will succeed in reaching the plasma membrane, leading to a mild phenotype. Mutant α3 degradation may also increase the pool of β subunit available to nascent chains from the normal allele. In (c), association of mutant α3 with β will lead to delayed folding () and potentially to a less-than-50:50 ratio of mutant to normal α3 at the membrane. This could lessen the effect of gain-of-toxic-function mutations. In (d), prolonged retention of β subunit in the ER could effectively sequester β subunit and lead to further reduction of Na,K-ATPase expression, protein aggregation, and the triggering of autophagy and apoptosis. Any given mutation could lie between these four extremes. Superimposed on the outcomes for (a, c, and d) will be any functional effects of mutation on the activity or kinetics of the folded and trafficked protein. [Color essential]
